Reactive Oxygen Species
Mytilus galloprovincialis, Comparative Toxicogenomics Database, MeSH D017382

Interactions in context:
- PPARG protein affects the reaction [Cadmium results in increased abundance of Reactive Oxygen Species] (PMID 16737744)
- PPARG protein affects the reaction [Zinc results in increased abundance of Reactive Oxygen Species] (PMID 16737744)
